Deoxy-inosine + Orthophosphate = 2-Deoxy-D-ribose 1-phosphate + Hypoxanthine ( Purine nucleotides and Nucleosides metabolism )
Source: INOH, through Pathway Commons. Organism: Homo sapiens.
Genes (1): TYMP
Small molecules (4): 2'-deoxyinosine; 2-Deoxy-D-ribose 1-phosphate; Orthophosphate; hypoxanthine
The pairs below are inferred automatically from reactions and complexes. Any citations are for those, not for the pair itself. Where INOH names a whole class, such as kinases, every member is listed, tested or not.

Relations between its molecules:
- Each of 2-Deoxy-D-ribose 1-phosphate, hypoxanthine, 2'-deoxyinosine is consumed under control of TYMP.
- 2-Deoxy-D-ribose 1-phosphate is used to produce 2'-deoxyinosine.
- hypoxanthine is used to produce 2'-deoxyinosine [PMID 2104852, 3029074, 6087295, 6771276, 9305963, 14706628].
- 2'-deoxyinosine is used to produce 2-Deoxy-D-ribose 1-phosphate; hypoxanthine [PMID 2104852, 3029074, 6087295, 6771276, 9305963, 14706628].
- TYMP controls production of 2-Deoxy-D-ribose 1-phosphate [PMID 11103787]; 2'-deoxyinosine, hypoxanthine.
- 2-Deoxy-D-ribose 1-phosphate reacts with hypoxanthine.
- Orthophosphate reacts with 2'-deoxyinosine.